Caption: Contrasting influence of oxidative stress between systemic lupus erythematosus (SLE) and rheumatoid arthritis (RA) in terms of pentose phosphate pathway activity, depletion of glutathione (GSH) and NADPH, and generation of pathogenic antinuclear antibodies (ANAs) and antiphospholipid autoantibodies (aPL). Peptidylarginine deiminase (PAD) converts arginine to citrulline and triggers immunogenicity of self antigens and production of anti–citrullinated peptide antibodies (ACPAs) in patients with RA. DN = double‐negative.
Paper: Review: Metabolic Control of Immune System Activation in Rheumatic Diseases. Andras Perl. Arthritis Rheumatol. 2017 Dec;69(12):2259-2270. PMC5711528, F3
Pathway figure: Review: Metabolic Control of Immune System Activation in Rheumatic Diseases
